1,6-Dihydroxypyrene
KEGG compound C18263
Also called: 1,6-Pyrenediol

Properties:
Formula: C16H10O2
Exact mass: 234.0681
Mol weight: 234.25

Reactions:
1-Hydroxypyrene-6,7-oxide <=> 1,6-Dihydroxypyrene (R09172)
1,6-Dihydroxypyrene <=> Pyrene-1,6-dione (R09173)

Pathways:
Polycyclic aromatic hydrocarbon degradation (map00624)
Microbial metabolism in diverse environments (map01120)

Cross-references:
CAS: 10262-84-7
PubChem: 103061445
